LAMC3
Organism: Homo sapiens
Identifier: Q9Y6N6
Protein name: Laminin subunit gamma-3

Regulation collected from pathway and interaction resources:
Signalling regulators without a cited paper, each activates LAMC3: CASP3, CASP7, EGF, EGFR, PRKCA [Wang]
ZNF263 (Zinc finger protein 263) regulates transcription of LAMC3 [ENCODE-proximal, PAZAR, ReMap, DoRothEA confidence B; PMID 19887448]

Intercellular roles and location: adhesion, ecm, extracellular, ligand, matrix adhesion, secreted